NDUFB7 (Homo sapiens): relations recorded in Recon X
The pairs below are inferred automatically from reactions and complexes. Any citations are for those, not for the pair itself.

NDUFB7 catalyses a step that follows the step catalysed by ABAT [PMID 2925663, 7721088, 8155713, 8269919, 8786138, 9417993 and 1 more]; ALDH1B1 [PMID 7180843, 10453733, 11047755, 19185523, 19185524]; ALDH2 [PMID 7180843, 10453733, 11047755, 19185523, 19185524]; ALDH3A2 [PMID 7180843, 10453733, 11047755, 19185523, 19185524]; ALDH7A1 [PMID 7180843, 10453733, 11047755, 19185523, 19185524]; ALDH9A1 [PMID 7180843, 10453733, 11047755, 19185523, 19185524]; CFAP410 [PMID 340460, 2115809, 2923620, 3338458, 7180843, 8401296 and 8 more]; COQ3 [PMID 1965190, 7180843, 7380842, 10777520, 11051212, 19185523 and 1 more]; ENTPD1 [PMID 3081514, 7180843, 19185523, 19185524]; ENTPD3 [PMID 3081514, 7180843, 19185523, 19185524]; ENTPD8 [PMID 3081514, 7180843, 19185523, 19185524]; LEFTY1 [PMID 3597357, 7180843, 9214289, 19185523, 19185524]; MARK1 [PMID 340460, 2115809, 2923620, 3338458, 7180843, 8401296 and 8 more]; PFKL [PMID 340460, 2115809, 2923620, 3338458, 7180843, 8401296 and 8 more]; PFKM [PMID 340460, 2115809, 2923620, 3338458, 7180843, 8401296 and 8 more]; PFKP [PMID 340460, 2115809, 2923620, 3338458, 7180843, 8401296 and 8 more]; PYCR1 [PMID 3597357, 7180843, 9214289, 19185523, 19185524]; PYCR2 [PMID 3597357, 7180843, 9214289, 19185523, 19185524]; PYCR3 [PMID 3597357, 7180843, 9214289, 19185523, 19185524]; VNN1 [PMID 7180843, 10453733, 11047755, 19185523, 19185524]; VNN2 [PMID 7180843, 10453733, 11047755, 19185523, 19185524]; VNN3P [PMID 7180843, 10453733, 11047755, 19185523, 19185524].
NDUFB7 catalyses a step that precedes the step catalysed by ABAT [PMID 2925663, 7721088, 8155713, 8269919, 8786138, 9417993 and 1 more]; ALDH1B1 [PMID 7180843, 10453733, 11047755, 19185523, 19185524]; ALDH2 [PMID 7180843, 10453733, 11047755, 19185523, 19185524]; ALDH3A2 [PMID 7180843, 10453733, 11047755, 19185523, 19185524]; ALDH7A1 [PMID 7180843, 10453733, 11047755, 19185523, 19185524]; ALDH9A1 [PMID 7180843, 10453733, 11047755, 19185523, 19185524]; CFAP410 [PMID 340460, 2115809, 2923620, 3338458, 7180843, 8401296 and 8 more]; ENTPD1 [PMID 3081514, 7180843, 19185523, 19185524]; ENTPD3 [PMID 3081514, 7180843, 19185523, 19185524]; ENTPD8 [PMID 3081514, 7180843, 19185523, 19185524]; LEFTY1 [PMID 3597357, 7180843, 9214289, 19185523, 19185524]; MARK1 [PMID 340460, 2115809, 2923620, 3338458, 7180843, 8401296 and 8 more]; PFKL [PMID 340460, 2115809, 2923620, 3338458, 7180843, 8401296 and 8 more]; PFKM [PMID 340460, 2115809, 2923620, 3338458, 7180843, 8401296 and 8 more]; PFKP [PMID 340460, 2115809, 2923620, 3338458, 7180843, 8401296 and 8 more]; PYCR1 [PMID 3597357, 7180843, 9214289, 19185523, 19185524]; PYCR2 [PMID 3597357, 7180843, 9214289, 19185523, 19185524]; PYCR3 [PMID 3597357, 7180843, 9214289, 19185523, 19185524]; VNN1 [PMID 7180843, 10453733, 11047755, 19185523, 19185524]; VNN2 [PMID 7180843, 10453733, 11047755, 19185523, 19185524]; VNN3P [PMID 7180843, 10453733, 11047755, 19185523, 19185524].
NDUFB7 controls consumption of 4-Aminobutanoate [PMID 2925663, 8155713, 8269919, 8786138, 9417993]; 4-ammoniobutanal [PMID 2925663, 8155713, 8269919, 8786138, 9417993]; coenzyme Q10 [PMID 7180843, 9878551, 11695836, 12231006, 12837546, 14741580 and 5 more].
NDUFB7 controls production of 4-Aminobutanoate [PMID 2925663, 8155713, 8269919, 8786138, 9417993]; 4-ammoniobutanal [PMID 2925663, 8155713, 8269919, 8786138, 9417993]; ubiquinol-10 [PMID 7180843, 19185523, 19185524].
NDUFB7 is in a complex with NDUFA1 [PMID 12611891, 14681455, 16756485, 16828051, 24344204, 30030361]; NDUFA10 [PMID 12611891, 14681455, 16756485, 16828051, 24344204, 30030361]; NDUFA11 [PMID 12611891, 14681455, 16756485, 16828051, 24344204, 30030361]; NDUFA12 [PMID 12611891, 14681455, 16756485, 16828051, 24344204, 30030361]; NDUFA13 [PMID 12611891, 14681455, 16756485, 16828051, 24344204, 30030361]; NDUFA2 [PMID 12611891, 14681455, 16756485, 16828051, 24344204, 30030361]; NDUFA3 [PMID 12611891, 14681455, 16756485, 16828051, 24344204, 30030361]; NDUFA4 [PMID 12611891, 15317750]; NDUFA5 [PMID 12611891, 14681455, 16756485, 16828051, 24344204, 30030361]; NDUFA6 [PMID 12611891, 14681455, 16756485, 16828051, 24344204, 30030361]; NDUFA7 [PMID 12611891, 14681455, 16756485, 16828051, 24344204, 30030361]; NDUFA8 [PMID 12611891, 14681455, 16756485, 16828051, 24344204, 30030361]; NDUFA9 [PMID 12611891, 14681455, 16756485, 16828051, 24344204, 30030361]; NDUFAB1 [PMID 12611891, 14681455, 15317750, 16756485, 16828051, 24344204 and 1 more]; NDUFB1 [PMID 12611891, 14681455, 15317750, 16756485, 16828051, 24344204 and 1 more]; NDUFB10 [PMID 12611891, 14681455, 15317750, 16756485, 16828051, 24344204 and 1 more]; NDUFB2 [PMID 12611891, 14681455, 15317750, 16756485, 16828051, 24344204 and 1 more]; NDUFB3 [PMID 12611891, 14681455, 15317750, 16756485, 16828051, 24344204 and 1 more]; NDUFB4 [PMID 12611891, 14681455, 15317750, 16756485, 16828051, 24344204 and 1 more]; NDUFB5 [PMID 12611891, 14681455, 15317750, 16756485, 16828051, 24344204 and 1 more]; NDUFB6 [PMID 12611891, 14681455, 15317750, 16756485, 16828051, 24344204 and 1 more]; NDUFB8 [PMID 12611891, 14681455, 15317750, 16756485, 16828051, 24344204 and 1 more]; NDUFB9 [PMID 12611891, 14681455, 15317750, 16756485, 16828051, 24344204 and 1 more]; NDUFC1 [PMID 12611891, 14681455, 16756485, 16828051, 24344204, 30030361]; NDUFC2 [PMID 12611891, 14681455, 15317750, 16756485, 16828051, 24344204 and 1 more].
NDUFB7 is in a complex with NDUFS1 [PMID 12611891, 14681455, 16756485, 16828051, 24344204, 30030361]; NDUFS2 [PMID 12611891, 14681455, 16756485, 16828051, 24344204, 30030361]; NDUFS3 [PMID 12611891, 14681455, 16756485, 16828051, 24344204, 30030361]; NDUFS4 [PMID 12611891, 14681455, 16756485, 16828051, 24344204, 30030361]; NDUFS5 [PMID 12611891, 14681455, 16756485, 16828051, 24344204, 30030361]; NDUFS6 [PMID 12611891, 14681455, 16756485, 16828051, 24344204, 30030361]; NDUFS7 [PMID 12611891, 14681455, 16756485, 16828051, 24344204, 30030361]; NDUFS8 [PMID 12611891, 14681455, 16756485, 16828051, 24344204, 30030361]; NDUFV1 [PMID 12611891, 14681455, 16756485, 16828051, 24344204, 30030361]; NDUFV2 [PMID 12611891, 14681455, 16756485, 16828051, 24344204, 30030361]; NDUFV3 [PMID 12611891, 14681455, 16756485, 16828051, 24344204, 30030361]; TUSC3.